3-Hydroxystearoyl-[acp] (cpd14939) in ModelSEED biochemistry

formula C18H35O2RS, charge 0, mass 316.0; SMILES *SC(=O)C[C@H](O)CCCCCCCCCCCCCCC

Synonyms: (R)-3-Hydroxyoctadecanoyl-[acp]; (R)-3-Hydroxystearoyl-[acp]; (R)-3-Hydroxystearoyl-[acyl-carrier protein]; 3-Hydroxyoctadecanoyl-[acp]; 3-hydroxyoctadecanoyl-acp

KEGG C16220; BiGG 3hoctaACP

Formed in:
- NADPH + H+ + 3-Oxostearoyl-[acp] <=> NADP + 3-Hydroxystearoyl-[acp] (rxn07577, EC 1.1.1.100)
Consumed in:
- 3-Hydroxystearoyl-[acp] <=> H2O + (2E)-Octadecenoyl-[acp] (rxn07578, EC 4.2.1.-)